Pathway: heme O biosynthesis
Organism: Shewanella putrefaciens (strain CN-32 / ATCC BAA-453)

Class: Porphyrin-containing compound metabolism

Sub-pathway: heme O from protoheme
Step 1 of 1: Protoheme IX farnesyltransferase 1, gene cyoE1 (Sputcn32_3789), UniProt A4YC13, EC 2.5.1.141
  heme b + (2E,6E)-farnesyl diphosphate + H2O = Fe(II)-heme o + diphosphate [RHEA:28070]
  Location: Cell inner membrane; Multi-pass membrane protein
  Evidence for the pathway: by sequence model
Step 1 of 1: Protoheme IX farnesyltransferase 2, gene cyoE2 (Sputcn32_3862), UniProt A4YC85, EC 2.5.1.141
  heme b + (2E,6E)-farnesyl diphosphate + H2O = Fe(II)-heme o + diphosphate [RHEA:28070]
  Location: Cell inner membrane; Multi-pass membrane protein
  Function: Converts heme B (protoheme IX) to heme O by substitution of the vinyl group on carbon 2 of heme B porphyrin ring with a hydroxyethyl farnesyl side group.
  Evidence for the pathway: by sequence model
